MNXR183793: reaction in the MetaNetX namespace

Reaction: D-ribose (MNXM1108051) = beta-D-ribopyranose (MNXM732914)
Mass and charge balanced.
Compounds:
- D-ribose (MNXM1108051; chebi:47013), C5H10O5, charge 0, SMILES OC[C@H]1OC(O)[C@H](O)[C@@H]1O
- beta-D-ribopyranose (MNXM732914; chebi:27476), C5H10O5, charge 0, SMILES O[C@@H]1[C@H](O)[C@H](O)CO[C@H]1O

The same reaction in each source database:
- ModelSEED rxn40996: Ribose = D-Ribose
